HOXD-AS2 (Homo sapiens): relations recorded in Comparative Toxicogenomics Database

HOXD-AS2 is affected by hydroquinone [PMID 31256213]; sodium dodecyl sulfate [PMID 31734321]; triclosan [PMID 30510588]; valproic acid [PMID 37505509].